Arhgef7 promotes activation of the Hippo pathway core kinase Lats
Arhgef7 promotes activation of the Hippo pathway core kinase Lats. Emad Heidary Arash, et al. EMBO J. 2014 Dec 17;33(24):2997-3011. PMC4282645, F8

The Hippo pathway is activated by upstream signals such as high cell density and actin cytoskeleton remodelling. βPix, which exists as a dimer or a trimer in the cytoplasm, forms a multiprotein complex with both Lats and Yap, acting as a scaffold to promote phosphorylation of Yap/Taz by Lats and resulting in cytoplasmic accumulation of Yap/Taz.

Automatic matches of the figure's words to Homo sapiens gene names (unchecked): LAT, ARHGEF7, YY1AP1
